10-propargyl-10-deazaaminopterin
Mus musculus, Comparative Toxicogenomics Database, MeSH C418863

Interactions in context:
- [10-propargyl-10-deazaaminopterin co-treated with Gemcitabine] results in increased activity of CASP3 protein (PMID 16467107)

Effects on cell and tissue processes:
- [10-propargyl-10-deazaaminopterin co-treated with Gemcitabine] results in increased apoptotic process, in Tumor Cells, Cultured (PMID 16467107)
- [10-propargyl-10-deazaaminopterin co-treated with Gemcitabine] affects cell cycle, in Tumor Cells, Cultured (PMID 16467107)
